# Galactoside alpha-(1,2)-fucosyltransferase 2 (gene FUT2, UniProt Q10982, HMDBP13566); also called Alpha(1,2)FT 2, Fucosyltransferase 2, GDP-L-fucose:beta-D-galactoside 2-alpha-L-fucosyltransferase 2, Type 1 galactoside alpha-(1,2)-fucosyltransferase FUT2, Type 2 galactoside alpha-(1,2)-fucosyltransferase FUT2

Organism: Sus scrofa
EC: 2.4.1.69, 2.4.1.344
Specific function: Catalyzes the transfer of L-fucose, from a guanosine diphosphate-beta-L-fucose, to the terminal galactose on both O- and N-linked glycans chains of cell surface glycoproteins and glycolipids and the resulting epitope regulates several processes such as cell-cell interaction including host-microbe interaction, cell surface expression and cell proliferation (PubMed:11132149, PubMed:7592879). Preferentially fucosylates gangliosides GA1 and GM1 in the antrum, cecum and colon and in the female reproductive organs. Fucosylated host glycoproteins or glycolipids mediate interaction with intestinal microbiota influencing its composition. Creates a soluble precursor oligosaccharide FuC-alpha ((1,2)Galbeta-) called the H antigen which is an essential substrate for the final step in the soluble ABO blood group antigen synthesis pathway (By similarity).
Domains: Glyco_transf_11 (PF01531)

## Associated metabolites
Globo-H

## Pathways
Glycosphingolipid biosynthesis - globo and isoglobo series (map00603); Glycosphingolipid biosynthesis - lacto and neolacto series (map00601); protein glycosylation

## Gene Ontology
Biological process: regulation of cell adhesion; glycolipid metabolic process; fucosylation; regulation of endothelial cell proliferation; carbohydrate metabolic process; protein glycosylation
Cellular component: Golgi cisterna membrane; integral to membrane
Molecular function: alpha-(1,2)-fucosyltransferase activity; galactoside 2-alpha-L-fucosyltransferase activity

## References
PMID 9321466, PMID 11132149, PMID 7592879